Scel
Organism: Mus musculus
Protein name: Sciellin

Receptors in cell-cell communication lists:
Eng (Endoglin): listed by LIANA mouse consensus